hydrosulfide (Homo sapiens): relations recorded in HumanCyc
The pairs below are inferred automatically from reactions and complexes. Any citations are for those, not for the pair itself.

hydrosulfide is used to produce hydrogen sulfide; sulfide(2-).
hydrosulfide reacts with polysulfur.